Pathway figure: How BPA contributes to the development of endometrial hyperplasia, endometrial cancer and infertility through DNA methylation alterations [12, 100]
Paper: Impact of endocrine disrupting chemicals (EDCs) on epigenetic regulation in the uterus: a narrative review. Yinjing Liang, et al. Reprod Biol Endocrinol. 2025;23(NA). PMC12105221, F4
Text mining of the figure suggests these Homo sapiens genes: RET, MUC1, FBLN2, LCN2, DNMT3B, DNMT1, MBD2, HAND2

Caption: How BPA contributes to the development of endometrial hyperplasia, endometrial cancer and infertility through DNA methylation alterations [12, 100]. Intrauterine BPA exposure altered the global CpG methylation profile of the uterine epigenome and subsequent gene expression, preferentially affecting the expression of ER-binding genes (upregulating Tgfβ, Scd1, Ret and downregulating Fbln2, Muc1, and Lcn2). Here, ERα binding genes had lower levels of methylation than did all other genes. BPA up-regulated the expression of estrogen by activating the FGF and p-ERK1/2 signaling pathways. On the other hand, it also increased the methylation of the promoter CpG island of the progesterone target HAND2, via a mechanism associated with increased uterine expression of several methylation-related factors, including DNA methyltransferases Dnmt1 and Dnmt3b and methylated DNA binding protein Mbd2. Hypermethylation led to the silencing expression of HAND2, thereby down-regulated progesterone expression. Figure drawn by the author using BioRender based on information in the literature
